Organism: Mycoplasma mycoides subsp. mycoides SC (strain CCUG 32753 / NCTC 10114 / PG1)

Sub-pathway: S-adenosyl-L-methionine from L-methionine
Step 1 of 1: S-adenosylmethionine synthase, gene metK (MSC_0492), UniProt Q6MTB6, EC 2.5.1.6
  L-methionine + ATP + H2O = S-adenosyl-L-methionine + phosphate + diphosphate [RHEA:21080]
  Cofactors: Mg(2+), K(+)
  Location: Cytoplasm
  Function: Catalyzes the formation of S-adenosylmethionine (AdoMet) from methionine and ATP. The overall synthetic reaction is composed of two sequential steps, AdoMet formation and the subsequent tripolyphosphate hydrolysis which occurs prior to release of AdoMet from the enzyme.
  Evidence for the pathway: by sequence model

Pathway: S-adenosyl-L-methionine biosynthesis (amino-acid biosynthesis) in Mycoplasma mycoides subsp. mycoides SC (strain CCUG 32753 / NCTC 10114 / PG1).
